Lyplal1, lysophospholipase-like 1 (Rattus norvegicus)

Lipid-related gene in the LIPID MAPS Proteome Database (LMP013037). Gene ID 289357. UniProt D3ZFS7.

Alternate names: lysophospholipase-like protein 1;
Map Location: 13q26
GO function: hydrolase activity (IEA)
GO process: negative regulation of Golgi to plasma membrane protein transport (IEA); protein depalmitoylation (IEA)
GO component: cytosol (IEA); extracellular vesicular exosome (IEA)
Domains: Alpha/Beta hydrolase fold; Phospholipase/carboxylesterase/thioesterase